Organism: Homo sapiens
Location: Cell membrane; Multi-pass membrane protein
General function: Involved in G-protein coupled receptor protein signaling pathway
Specific function: Receptor for a number of inflammatory CC-chemokines including MIP-1-alpha, MIP-1-beta and RANTES and subsequently transduces a signal by increasing the intracellular calcium ion level. May play a role in the control of granulocytic lineage proliferation or differentiation. Acts as a coreceptor (CD4 being the primary receptor) for HIV-1 R5 isolates
Domains: 7tm_1 (PF00001)

Associated metabolites
Calcium; Maraviroc (PMID 17139284, 17016423, 11752352, 19098484, 19692476, 16298345)

Gene Ontology
Component: cell part; membrane part; intrinsic to membrane; integral to membrane
Function: molecular transducer activity; signal transducer activity; receptor activity; peptide receptor activity; peptide receptor activity, g-protein coupled; g-protein chemoattractant receptor activity; chemokine receptor activity; c-c chemokine receptor activity
Process: signaling; signaling pathway; cell surface receptor linked signaling pathway; g-protein coupled receptor protein signaling pathway

References
PMID 15489334, PMID 16641997, PMID 10085131, PMID 8639485, PMID 8663314, PMID 8699119, PMID 9343222, PMID 9359654, PMID 9388201, PMID 8649511, PMID 8649512, PMID 9632396, PMID 10089882, PMID 11323418, PMID 11448957, PMID 11733580, PMID 15757671, PMID 16144840, PMID 16418398, PMID 12496074, PMID 14517611, PMID 9207783, PMID 9399903, PMID 11369664, PMID 19073967

Protein: C-C chemokine receptor type 5 (gene CCR5, UniProt P51681, HMDBP07578, locus 3p21.31); also called C-C CKR-5, CC-CKR-5, CCR-5, CCR5, CD195 antigen, CHEMR13, HIV-1 fusion coreceptor